# FadR regulon

Organism: Shewanella pealeana ATCC 700345
Source: RegPrecise 3
Regulator type: Transcription factor
Regulation mode: repressor (activator)
Size: 7 genes in 6 operons
Method: comparative genomics reconstruction; positions are relative to the first gene's start codon

Regulated operons:
- SO4716. Site: AACTGGACTGACCTGTT at -101 (score 4.9). Genes: SO4716 (Spea_4091): Acetyltransferase, GNAT family.
- fadI-fadJ. Site: TAATGGTCAGACCTGTC at -94 (score 4.9). Genes: fadI (Spea_2599): FadI component of anaerobic fatty acid oxidation complex; fadJ (Spea_2598): FadJ component of anaerobic fatty acid oxidation complex.
- fadL. Site: TTCTGGTCGGAGTTGTT at -118 (score 4.5). Genes: fadL (Spea_2609): Long-chain fatty acid transport protein.
- SO0572. Site: TTCTGGACAGACCACTT at -36 (score 4.1). Genes: SO0572 (Spea_3709): Enoyl-CoA hydratase (EC 4.2.1.17).
- fadR. Site: CTCTGGTATGATCTGTC at -52 (score 3.4). Genes: fadR (Spea_2438): Transcriptional regulator for fatty acid degradation FadR, GntR family.
- fadE. Site: CACAGGTCTGACCACAG at -92 (score 4). Genes: fadE (Spea_2393): Acyl-CoA dehydrogenase, short-chain specific (EC 1.3.99.2).

Biological process: Fatty acid degradation
Effector: Palmitoyl-CoA; Oleoyl-CoA
Regulator family: GntR/Others
Regulator locus tag: Spea_2438
Regulog: FadR - Shewanellaceae
